Category: M10 matrix metallopeptidases
Organism: Homo sapiens
Source: HGNC, mainclass

Members (23):
1. MMP1, MMP10, MMP11, MMP12, MMP13, MMP14, MMP15, MMP16, MMP17, MMP19, MMP2, MMP20, MMP21, MMP23B, MMP24, MMP25, MMP26, MMP27, MMP28, MMP3, MMP7, MMP8, MMP9